Emerging evidence on the role of the Hippo/YAP pathway in liver physiology and cancer
Emerging evidence on the role of the Hippo/YAP pathway in liver physiology and cancer. Dean Yimlamai, et al. J Hepatol. ;63(6):1491-1501. PMC4654680, Figure 1

Schematic of a subset of the Hippo pathway with known roles in the liver. The primary activity of the Hippo pathway is to restrict yorkie (YAP in mammals) to the cytoplasm. Reduced activity of the Hippo pathway results in translocation of yorkie to the nucleus where it binds to the TEAD family of transcription factors to upregulate gene expression. Known target genes of the pathway in Drosophila and Mammals are indicated after the arrowhead in the nucleus. Known roles for the pathway are indicated below the diagram of the transcriptional element.A. The Hippo pathway in Drosophila. Colored shapes represent known effectors of the Hippo pathway. Selected effectors have homologous partners in mammals that are associated with liver proliferation/cancer. These are color/shape-matched for clarity.B. The Hippo pathway in Mammals. Colored shapes represent known effectors of liver proliferation/cancer in the mammals. Open/dotted shapes represent potential/expected partners of the Hippo pathway that have yet to be functionally demonstrated in the liver, but have evidence from other tissues for their interaction.

Possible Homo sapiens genes, matched automatically to the figure's text: SCRIB, NF2, CDH1, PATJ, PARG, LATS2, WG, AREG, VGLL4, NOTCH2, JAG1, BIRC5, AMOTL2, SNAI2, SOX2, TBX5
